# Sema6d
Organism: Mus musculus
Protein name: Semaphorin-6D

Ligands in cell-cell communication lists:
Kdr (Vascular endothelial growth factor receptor 2): listed by Baccin 2020, OmniPath ligrecextra; most lists have ligand and receptor the other way round; membrane ligand; curators' verdict: irrelevant
Plxna1 (Plexin-A1): listed by Baccin 2020, OmniPath ligrecextra; most lists have ligand and receptor the other way round; membrane ligand; curators' verdict: not expressed; PMID 14977921
Trem2 (Triggering receptor expressed on myeloid cells 2): listed by Baccin 2020, OmniPath ligrecextra; most lists have ligand and receptor the other way round; membrane ligand; curators' verdict: irrelevant
Tyrobp (TYRO protein tyrosine kinase-binding protein): listed by Baccin 2020, OmniPath ligrecextra; most lists have ligand and receptor the other way round; membrane ligand; curators' verdict: irrelevant